# SCF(COI1) ubiquitin ligase complex, variant CUL1-RBX1B-ASK16
Organism: Arabidopsis thaliana
Complex Portal accession: CPX-1464
Also called: Cullin-Really Interesting New Gene E3 Ligase 1; SCF-COI1 ubiquitin-ligase complex; CRL1 complex; Cullin-RING Ligase 1 complex; Cullin-RING ubiquitin Ligase 1 complex; Cullin-RING E3 ubiquitin ligase 1
Assembly: Heterotetramer

SCF(COI1) is a member of the SCF (Skp1-Cullin-F-box) E3 ubiquitin ligase family, which catalyse the last step of ubiquitination cascade, promoting transfer of ubiquitin from an E2 enzyme to form a covalent bond with a substrate lysine. It perceives jasmonate signal and degrades Jasmonate ZIM Domain (JAZ) proteins, which repress the transcription factor MYC2 (Q39204) that binds to cis-acting elements of jasmonate response genes.

Properties: CUL1 is rigid and elongated and functions as a scaffold in the complex. ASK16 binds to the N-terminal Cullin repeat region 1 of CUL1 (CR1) and acts as an adapter recruiting the F-box protein COI1 which binds jasmonate and the substrate JAZ proteins. RBX1B binds to the C-terminal cullin-homology domain of CUL1 (CH) and recruits the E2 enzyme. N-terminal tri-helical F-box motif of COI1 binds to ASK16 via its C-terminal horseshoe-shaped solenoid domain formed by 18 tandem leucine-rich repeats (LRR). The top surface of the COI1 LRR domain has three long intra-repeat loops (loop-2, loop-12 and loop-14) that are involved in hormone and polypeptide substrate binding. The short Glu200-Val220 sequence of JAZ family protein TIFY10A (Q9LMA8) functions as the JAZ1 degron. Inositol pentakisphosphate functions as a cofactor of COI1 and potentiates jasmonate perception by the complex.

Gene Ontology: SCF ubiquitin ligase complex (GO:0019005); jasmonic acid mediated signaling pathway (GO:0009867); response to jasmonic acid (GO:0009753)

Components:
1. jasmonates (CHEBI:24937), 1 copy
2. zinc(2+) (CHEBI:29105), 3 copies
3. COI1 (Coronatine-insensitive protein 1, UniProt O04197), 1 copy
4. ASK16 (SKP1-like protein 16, UniProt O81055), 1 copy
5. CUL1 (Cullin-1, UniProt Q94AH6), 1 copy
6. RBX1B (RING-box protein 1b, UniProt Q9M2B0), 1 copy

EC: 2.3.2.27
Evidence: biological system reconstruction evidence based on inference from background scientific knowledge used in manual assertion (ECO:0005547)
References: PMID 21554755, PMID 20927106